Selenocysteinyl-tRNA(Sec) biosynthesis in Paenarthrobacter aurescens (strain TC1)

Class: Aminoacyl-tRNA biosynthesis

Sub-pathway: L-seryl-tRNA(Sec) from L-serine and tRNA(Sec)
Step 1 of 1: Serine--tRNA ligase, gene serS (AAur_0103), UniProt A1R120, EC 6.1.1.11
  tRNA(Ser) + L-serine + ATP = L-seryl-tRNA(Ser) + AMP + diphosphate + H(+) [RHEA:12292]
  tRNA(Sec) + L-serine + ATP = L-seryl-tRNA(Sec) + AMP + diphosphate + H(+) [RHEA:42580]
  Location: Cytoplasm
  Evidence for the pathway: by sequence model
